3,7-dihydroxy-7-methylcholanoic acid
organism not stated, Comparative Toxicogenomics Database, MeSH C041636

3,7-dihydroxy-7-methylcholanoic acid results in increased expression of mRNA:
- GPBAR1 (PMID 21212509)
